MNXR178455: RXN0-5382.c

Reaction: Mn(2+) (MNXM2255) + G6420-MONOMER (MNXM521726) = CPLX0-7701 (MNXM507143)
Not balanced or not checked.

The same reaction in each source database:
- ModelSEED rxn28713 (RXN0-5382.c): Mn2+ + G6420-MONOMER = CPLX0-7701
